MNXR199516: reaction in the MetaNetX namespace

Reaction: proatranorin II (MNXM1377801) + a reduced flavin (MNXM728238) + O2 (MNXM735438) = proatranorin VI (MNXM1559583) + an oxidized flavin (MNXM729100) + H2O (WATER)
Not balanced or not checked.
Compounds:
- proatranorin II (MNXM1377801; chebi:192549), C18H17O8, charge -1, SMILES CC1=CC(OC(=O)C2=C(O)C(CO)=C(O)C=C2C)=C(C)C(O)=C1C(=O)[O-]
- a reduced flavin (MNXM728238; chebi:62787), C12H11N4O2*, charge 0, SMILES [*]N1C2=CC(C)=C(C)C=C2NC2=C1NC(=O)NC2=O
- O2 (MNXM735438; chebi:15379), O2, charge 0, SMILES O=O
- proatranorin VI (MNXM1559583; metacycM:CPD-25215), C18H17O9, charge -1, SMILES CC1=CC(O)=C(C(O)O)C(O)=C1C(=O)OC1=CC(C)=C(C(=O)[O-])C(O)=C1C
- an oxidized flavin (MNXM729100; chebi:60531), C12H8N4O2*, charge -1, SMILES [*]N1C2=CC(C)=C(C)C=C2N=C2C(=O)[N-]C(=O)N=C21
- H2O (WATER; mnx:WATER), H2O, charge 0, SMILES [H]O[H]

The same reaction in each source database:
- MetaCyc RXN-22764: proatranorin II + dioxygen + a reduced [NADPH-hemoprotein reductase] => proatranorin VI + H2O + an oxidized [NADPH-hemoprotein reductase]
